Pathway: glycogen degradation
Organism: Yersinia pestis bv. Antiqua (strain Antiqua)

Class: Glycan degradation

Member: Glycogen debranching enzyme, gene glgX (YPA_3770), UniProt Q1C1E0, EC 3.2.1.196
  Hydrolysis of (1->6)-alpha-D-glucosidic linkages to branches with degrees of polymerization of three or four glucose residues in limit dextrin.
  Evidence for the pathway: by sequence model
